tenascin
KEGG ortholog K06252
Symbol: TN

[Pathways]
  PI3K-Akt signaling pathway (map04151)
  Focal adhesion (map04510)
  ECM-receptor interaction (map04512)
  Integrin signaling (map04518)
  Human papillomavirus infection (map05165)
  MicroRNAs in cancer (map05206)

[Diseases]
  Deafness, autosomal dominant (H00604)
  Ehlers-Danlos syndrome (H00802)
  Vesicoureteral reflux (H01037)
  Neurodevelopmental disorder with movement abnormalities or hypotonia (H02397)
  Nonprogressive neurodevelopmental disorder with spasticity and transient opisthotonus (H03007)

[Functional classification]
  KEGG Orthology (KO) > Brite Hierarchies > Protein families: signaling and cellular processes > Glycosaminoglycan binding proteins
  Glycosaminoglycan binding proteins > Heparan sulfate / Heparin > Extracellular matrix molecules

[Genes in model organisms]
  Homo sapiens (human): TNC, TNN, TNR, TNXB
  Mus musculus (house mouse): Tnc, Tnr, Tnn, Tnxb
  Rattus norvegicus (rat): Tnc, Tnr, Tnn
  Danio rerio (zebrafish): tnca, tncb, tnn, tnr

[References]
  Siri A et al. Human tenascin: primary structure, pre-mRNA splicing patterns and localization of the epitopes recognized by two monoclonal antibodies. Nucleic Acids Res 19:525-31 (1991) PMID:1707164
  Joester A and Faissner A. The structure and function of tenascins in the nervous system. Matrix Biol 20:13-22 (2001) doi:10.1016/S0945-053X(00)00136-0
